TOP3A: innate immunity interactions
Curated in InnateDB. Organism: Homo sapiens.

TOP3A physically associates with CDKN1A promoter (physical association; CDKN1A DNA). chromatin immunoprecipitation assay, epithelial cell, colorectal cancer cell line, PMID 24526736
TOP3A physically associates with TP53 promoter (physical association). chromatin immunoprecipitation assay, epithelial cell, colorectal cancer cell line, PMID 24526736
TP53 physically associates with TOP3A (physical association). coimmunoprecipitation, epithelial cell, colorectal cancer cell line, PMID 24526736